3,8-divinyl chlorophyllide a/chlorophyllide a reductase subunit Z
KEGG ortholog K11335
Symbol: bchZ
EC: 1.3.7.14, 1.3.7.15

Reactions catalysed
* Chlorophyllide + 2 Reduced ferredoxin + ATP + H2O + 2 H+ <=> 3-Vinylbacteriochlorophyllide a + 2 Oxidized ferredoxin + ADP + Orthophosphate (R09053)
* 3-Hydroxyethylchlorophyllide a + 2 Reduced ferredoxin + ATP + H2O + 2 H+ <=> 3-Hydroxyethylbacteriochlorophyllide a + 2 Oxidized ferredoxin + ADP + Orthophosphate (R09060)

Pathways
* Porphyrin metabolism (map00860)
* Biosynthesis of secondary metabolites (map01110)

Functional classification
* Enzymes > 1. Oxidoreductases > 1.3  Acting on the CH-CH group of donors > 1.3.7  With an iron-sulfur protein as acceptor > 1.3.7.14  3,8-divinyl chlorophyllide a reductase
* Enzymes > 1. Oxidoreductases > 1.3  Acting on the CH-CH group of donors > 1.3.7  With an iron-sulfur protein as acceptor > 1.3.7.15  chlorophyllide a reductase

References
* Kim EJ et al. Superoxide generation by chlorophyllide a reductase of Rhodobacter sphaeroides. J Biol Chem 283:3718-30 (2008) doi:10.1074/jbc.M707774200
* Nomata J et al. A second nitrogenase-like enzyme for bacteriochlorophyll biosynthesis: reconstitution of chlorophyllide a reductase with purified X-protein (BchX) and YZ-protein (BchY-BchZ) from Rhodobacter capsulatus. J Biol Chem 281:15021-8 (2006) doi:10.1074/jbc.M601750200
* Tsukatani Y et al. An unexpectedly branched biosynthetic pathway for bacteriochlorophyll b capable of absorbing near-infrared light. Sci Rep 3:1217 (2013) doi:10.1038/srep01217
